The PI3K-AKT-mTOR signaling pathway
The mechanism of the PI3K-AKT-mTOR signaling pathway in renal cell carcinoma: current developments and future prospects. Can Zou, et al. Front Oncol. 2026 Mar 27;16(NA). PMC13066294, F3

Schematic overview of the PI3K-AKT-mTOR signaling pathway. Stimulation of various RTKs and GPCRs by extracellular signals leads to PI3K being activated, thereby converting PIP2 to PIP3. AKT phosphorylated atThr308 and Ser473 by PDK1 and mTORC2 respectively. The phosphorylation and activation of AKT then leads to the mTORC1 complex, which affects many downstream targets. Black arrows indicate protein activation, red arrows indicate protein inhibition

Possible Homo sapiens genes, matched automatically to the figure's text: PTEN, VHL, PDK1, TSC2, TSC1, RHEB, ULK1
